The molecular mechanism involved lncRNA MEG3 affecting the fraction healing of mice after tibia fracture
Silencing long non‐coding RNA MEG3 accelerates tibia fraction healing by regulating the Wnt/β‐catenin signalling pathway. Yu‐Bao Liu, et al. J Cell Mol Med. 2019 Jun;23(6):3855-3866. PMC6533481, F7

The molecular mechanism involved lncRNA MEG3 affecting the fraction healing of mice after tibia fracture. Silenced MEG3 increased the expression of Col10a1, Runx2, Osterix, Osteocalcin, Wnt10b and β‐catenin whereas it decreased the expression of GSK‐3β, thus improving fracture healing. Lnc, long non‐coding RNA; MEG3, maternally expressed gene 3; GSK‐3β, glycogen synthase kinase‐3β

Automatic matches of the figure's words to Homo sapiens gene names (unchecked): WNT10B, GSK3B, CTNNB1, MEG3, COL10A1, RUNX2, EZH2
